Carbon and Heteroatom Activation via N‐Heterocyclic Carbene‐Bound Dearomative Intermediates for Stereoselective Annulation Reactions
Carbon and Heteroatom Activation via N‐Heterocyclic Carbene‐Bound Dearomative Intermediates for Stereoselective Annulation Reactions. Carmela De Risi, et al. Chemistry. 2025 Oct 24;31(66). PMC12648464, S12

Calculated mechanistic pathway for the reaction of 2,2,2‐trifluoroacetophenone with 9H‐fluorene‐1‐carbaldehyde via o‐QDM intermediate
